A KEGG ortholog group

[Diseases]
  Giant axonal neuropathy (H01259)

[Functional classification]
  KEGG Orthology (KO) > Brite Hierarchies > Protein families: genetic information processing > Ubiquitin system
  Ubiquitin system > Ubiquitin ligases (E3) > Multi subunit type E3 > Cul4 complex > Target recognizing subunit (DCAF)

The ortholog described above: DDB1- and CUL4-associated factor 8
KEGG ortholog K11804
Symbol: DCAF8

[Genes in model organisms]
  Homo sapiens (human): DCAF8L1, DCAF8L2, DCAF8
  Mus musculus (house mouse): Dcaf8
  Drosophila melanogaster (fruit fly): CG8001
  Arabidopsis thaliana (thale cress): AT3G45620, AT4G35140, AT4G38480
  Rattus norvegicus (rat): Dcaf8
  Danio rerio (zebrafish): dcaf8
  Oryza sativa japonica (Japanese rice): 4332480, 4349273

[References]
  Jin J et al. A family of diverse Cul4-Ddb1-interacting proteins includes Cdt2, which is required for S phase destruction of the replication factor Cdt1. Mol Cell 23:709-21 (2006) doi:10.1016/j.molcel.2006.08.010
